Reaction: malonyl-CoA + a flavonol 3-O-beta-D-glucoside = CoA + a flavonol 3-O-(6-O-malonyl-beta-D-glucoside)
Mass and charge balanced.

The same reaction in each source database:
- Rhea: a flavonol 3-O-beta-D-glucoside + malonyl-CoA = a flavonol 3-O-(6-O-malonyl-beta-D-glucoside) + CoA
- ModelSEED: Malonyl-CoA + Flavonol-3-O-B-D-Glucosides = CoA + Flavonol-3-O-6-O-Malonyl-B-D-Glu

Names: flavonol 3-O-glucoside malonyltransferase; 2.3.1.116-RXN.c; MAT-3; flavonol-3-O-beta-glucoside O-malonyltransferase; malonyl-CoA:flavonol-3-O-beta-D-glucoside 6''-O-malonyltransferase; malonyl-coenzyme A:flavonol-3-O-glucoside malonyltransferase
EC numbers: 2.3.1.116 (flavonol-3-O-beta-glucoside O-malonyltransferase)
Source identifiers: Rhea 20085, ModelSEED rxn17450
MetaNetX MNXR166068
